EC 7.2.1.2: ferredoxin-NAD+ oxidoreductase (Na+-transporting) (BRENDA)

Hess, V.; Schuchmann, K.; Müller, V. The ferredoxin: NAD+ oxidoreductase (Rnf) from the acetogen Acetobacterium woodii requires Na+ and is reversibly coupled to the membrane potential (2013), J. Biol. Chem., 288, 31496-31502.
Organisms: Acetobacterium woodii, Acetobacterium woodii DSM 1030, Acetobacterium woodii DSM 103
Natural substrates and products: 2 reduced ferredoxin iron-sulfur cluster + NAD+ + H+ + Na+/in -> 2 oxidized ferredoxin iron-sulfur cluster + NADH + Na+/out (electron transport from reduced ferredoxin to NAD+ is coupled to electrogenic Na+ transport) [Acetobacterium woodii, Acetobacterium woodii DSM 103, Acetobacterium woodii DSM 1030]
Substrates and products: 2 reduced ferredoxin iron-sulfur cluster + NAD+ + H+ + Na+/in -> 2 oxidized ferredoxin iron-sulfur cluster + NADH + Na+/out (electron transport from reduced ferredoxin to NAD+ is coupled to electrogenic Na+ transport. Low activity in absence of Na+) [Acetobacterium woodii, Acetobacterium woodii DSM 103, Acetobacterium woodii DSM 1030]
Activators (+): ETH2120 (reduced ferredoxin:NAD+ oxidoreductase activity at inverted membrane vesicles is not stimulated to 155% of control) [Acetobacterium woodii]; monensin (reduced ferredoxin:NAD+ oxidoreductase activity at inverted membrane vesicles is not stimulated to 138% of control) [Acetobacterium woodii]; valinomycin (reduced ferredoxin:NAD+ oxidoreductase activity at inverted membrane vesicles is not stimulated to 128% of control) [Acetobacterium woodii]
KM: 0.085 mM for NAD+ (pH 7.7, 30°C) [Acetobacterium woodii]; 0.155 mM for Na+/in (pH 6, 30°C) [Acetobacterium woodii]; 0.201 mM for Na+/in (pH 7.7, 30°C) [Acetobacterium woodii]
Function: metabolism (electron transport from reduced ferredoxin to NAD+ is coupled to electrogenic Na+ transport) [Acetobacterium woodii]
pH optimum: 7-8 [Acetobacterium woodii]; 7.7 (assay at) [Acetobacterium woodii]
Temperature optimum: 30 °C (assay at) [Acetobacterium woodii]
Names used: reduced ferredoxin:NAD+ oxidoreductase [Acetobacterium woodii]; Rnf complex [Acetobacterium woodii]

Biegel, E.; Schmidt, S.; Müller, V. Genetic, immunological and biochemical evidence for a Rnf complex in the acetogen Acetobacterium woodii (2009), Environ. Microbiol., 11, 1438-1443.
Organisms: Acetobacterium woodii
Protein: rnfC (C4N8U0), rnfD (C4N8U1), rnfG (C4N8U2), rnfE (C4N8U3), rnfA (C4N8U4), rnfB (C4N8U5) (C4N8U0: electron transport complex subunit C, C4N8U1: electron transport complex subunit D, C4N8U2: electron transport complex subunit G, C4N8U3: electron transport complex subunit E, C4N8U4: electron transport complex subunit A, C4N8U5: electron transport complex subunit B)
Substrates and products: 2 reduced ferredoxin + NAD+ + H+ + Na+in -> 2 oxidized ferredoxin + NADH + Na+out
Cofactors: [4Fe-4S]-center (subunit RnfB contains 4Fe-4S clusters)
Function: metabolism (the constitutive production argues for an involvement of the Rnf complex not only in caffeate respiration but also in general metabolism)
Localisation: cytoplasmic membrane
Subunits: the enzyme complex is composed of at least six different subunits, x * 35000 (subunit RnfD), x * 22800 (subunit RnfG), x * 21600 (subunit RnfE), x * 21400 (subunit RnfA), x * 36600 (subunit RnfB), calculated from sequence
Molecular weight: 21400 Da (the enzyme complex is composed of at least six different subunits, x * 35000 (subunit RnfD), x * 22800 (subunit RnfG), x * 21600 (subunit RnfE), x * 21400 (subunit RnfA), x * 36600 (subunit RnfB), calculated from sequence); 21600 Da (the enzyme complex is composed of at least six different subunits, x * 35000 (subunit RnfD), x * 22800 (subunit RnfG), x * 21600 (subunit RnfE), x * 21400 (subunit RnfA), x * 36600 (subunit RnfB), calculated from sequence); 22800 Da (the enzyme complex is composed of at least six different subunits, x * 35000 (subunit RnfD), x * 22800 (subunit RnfG), x * 21600 (subunit RnfE), x * 21400 (subunit RnfA), x * 36600 (subunit RnfB), calculated from sequence); 35000 Da (the enzyme complex is composed of at least six different subunits, x * 35000 (subunit RnfD), x * 22800 (subunit RnfG), x * 21600 (subunit RnfE), x * 21400 (subunit RnfA), x * 36600 (subunit RnfB), calculated from sequence); 36600 Da (the enzyme complex is composed of at least six different subunits, x * 35000 (subunit RnfD), x * 22800 (subunit RnfG), x * 21600 (subunit RnfE), x * 21400 (subunit RnfA), x * 36600 (subunit RnfB), calculated from sequence)
Cloning: RnfC and RnfG are overproduced in Escherichia coli
Names used: ferredoxin:NAD+-oxidoreductase complex; Rnf complex

Biegel, E.; Müller, V. Bacterial Na+-translocating ferredoxin:NAD+ oxidoreductase (2010), Proc. Natl. Acad. Sci. USA, 107, 18138-18142.
Organisms: Acetobacterium woodii
Natural substrates and products: 2 reduced ferredoxin iron-sulfur cluster + NAD+ + H+ + Na+/in -> 2 oxidized ferredoxin iron-sulfur cluster + NADH + Na+/out (electron transfer from reduced ferredoxin to NAD+ as acceptor drives the generation of a transmembrane ion gradient)
Substrates and products: 2 reduced ferredoxin iron-sulfur cluster + NAD+ + H+ + Na+/in -> 2 oxidized ferredoxin iron-sulfur cluster + NADH + Na+/out
Cofactors: flavin (iron–sulfur and flavin-containing electron transport complex); iron-sulfur centre (iron–sulfur and flavin-containing electron transport complex)
Inhibitors (-): 1,10-phenanthroline (complete inhibition of Na+ transport at 0.5 mM); Ag+ (complete inhibition of Na+ transport at 0.1 mM); Cu2+ (complete inhibition of Na+ transport at 0.08 mM); diphenyleniodonium chloride (complete inhibition of Na+ transport at 0.04 mM); diphenyliodonium chloride (complete inhibition of Na+ transport at 0.04 mM); the enzyme complex is inhibited by sodium ionophores but not protonophores, demonstrating a direct coupling of the ferredoxin:NAD+ oxidoreductase activity to Na+ transport
IC50: 0.000035 mM for diphenyleniodonium chloride (pH 6.0, 30°C, inhibition of ferredoxin:NAD+ oxidoreductase activity); 0.001 mM for diphenyliodonium chloride (pH 6.0, 30°C, inhibition of ferredoxin:NAD+ oxidoreductase activity); 0.00175 mM for Cu2+ (pH 6.0, 30°C, inhibition of ferredoxin:NAD+ oxidoreductase activity); 0.00375 mM for Ag+ (pH 6.0, 30°C, inhibition of ferredoxin:NAD+ oxidoreductase activity); 0.155 mM for 1,10-phenanthroline (pH 6.0, 30°C, inhibition of ferredoxin:NAD+ oxidoreductase activity)
KM: 2.5 mM for Na+/in (pH 6.0, 30°C)
Function: metabolism (the enzyme complex is involved in Na+-motive, anaerobic respiration with caffeate as electron acceptor)
Localisation: membrane (bound to)
pH optimum: 6 (assay at)
Temperature optimum: 30 °C (assay at)
Names used: Na+-translocating ferredoxin:NAD+ oxidoreductase

Mueller, V.; Imkamp, F.; Biegel, E.; Schmidt, S.; Dilling, S. Discovery of a ferredoxin:NAD+-oxidoreductase (Rnf) in Acetobacterium woodii: A novel potential coupling site in acetogens (2008), Ann. N. Y. Acad. Sci., 1125, 137-146.
Organisms: Acetobacterium woodii, Acetobacterium woodii DSM 1030, Azotobacter vinelandii, Clostridium tetani, Methanosarcina acetivorans, Clostridium tetanomorphum, Rhodobacter capsulatus, Syntrophus aciditrophicus
Protein: rnfC2 (H6LBX7) (subunit RnfC) [Acetobacterium woodii, Acetobacterium woodii DSM 1030]; gene cluster rnf1 and rnf2 [Azotobacter vinelandii]; gene cluster rnfCDGEAB [Clostridium tetani, Methanosarcina acetivorans]; rnfABCDEF gene cluster [Rhodobacter capsulatus]; gene cluster rnf [Syntrophus aciditrophicus]
Natural substrates and products: 2 reduced ferredoxin [iron-sulfur] cluster + methanophenazine + Na+[side 1] -> 2 oxidized ferredoxin [iron-sulfur] cluster + reduced methanophenazine + Na+[side 2] [Methanosarcina acetivorans]; 2 reduced ferredoxin [iron-sulfur] cluster + NAD+ + H+ + Na+[side 1] -> 2 oxidized ferredoxin [iron-sulfur] cluster + NADH + Na+[side 2] [Rhodobacter capsulatus, Azotobacter vinelandii, Clostridium tetanomorphum, Clostridium tetani, Syntrophus aciditrophicus, Acetobacterium woodii, Acetobacterium woodii DSM 1030]
Substrates and products: 2 reduced ferredoxin [iron-sulfur] cluster + NAD+ + H+ + Na+[side 1] -> 2 oxidized ferredoxin [iron-sulfur] cluster + NADH + Na+[side 2] (electron transfer from Fdred to NAD+ generates an Na+ potential) [Clostridium tetani]; the enzyme couples oxidation of reduced ferredoxin (generated by hydrogenase) with the reduction of NAD+. The Na+-translocating enzyme catalyzes electron transfer from ferredoxin to NAD+ coupled to electrogenic ion transport across the membrane [Acetobacterium woodii, Acetobacterium woodii DSM 1030]
Cofactors: cytochrome c [Methanosarcina acetivorans]; FAD (bound to subunit RnfD) [Azotobacter vinelandii, Clostridium tetanomorphum, Clostridium tetani, Syntrophus aciditrophicus, Methanosarcina acetivorans]; Ferredoxin [Acetobacterium woodii]; Ferredoxin (bound to subunit RnfB) [Azotobacter vinelandii, Clostridium tetanomorphum, Clostridium tetani, Syntrophus aciditrophicus, Methanosarcina acetivorans]; Ferredoxin (RnfC contains two [4Fe-4S]-type ferredoxin-like domains) [Rhodobacter capsulatus]; flavin (noncovalently and covalently bound flavins in a polyferredoxin with four ferredoxin-like [4Fe-4S] centers in NfoB (RnfB)) [Clostridium tetanomorphum]; FMN (bound to subunit RnfC) [Azotobacter vinelandii, Clostridium tetanomorphum, Clostridium tetani, Syntrophus aciditrophicus, Methanosarcina acetivorans]; FMN (the binding site is located in subunit RnfG) [Rhodobacter capsulatus]; methanophenazine [Methanosarcina acetivorans]; NAD+ [Rhodobacter capsulatus, Azotobacter vinelandii, Clostridium tetanomorphum, Clostridium tetani, Syntrophus aciditrophicus, Acetobacterium woodii]
Metals and ions: Fe2+ ([iron-sulfur] cluster) [Rhodobacter capsulatus, Acetobacterium woodii]; Fe2+ ([iron-sulfur] cluster, enzyme-bound) [Azotobacter vinelandii, Syntrophus aciditrophicus]; Fe2+ ([iron-sulfur] cluster, enzyme-bound in a polyferredoxin with four ferredoxin-like [4Fe-4S] centers in NfoB (RnfB)) [Clostridium tetanomorphum, Clostridium tetani, Methanosarcina acetivorans]
Function: evolution (acetogens can be divided into two groups, the Na+-dependent ones with Acetobacterium woodii and the H+-dependent ones with Moorella thermoacetica (formerly Clostridium thermoaceticum) as model organisms) [Acetobacterium woodii]; evolution (the archaeon Methanosarcina acetivorans shows a variation of a Rnf complex where the rnf gene cluster has eight genes, one additional gene encodes for cytochrome c) [Methanosarcina acetivorans]; malfunction (iron limitation in Rhodobacter capsulatus leads to an increase in cellular levels of RnfB) [Rhodobacter capsulatus]; metabolism (role of the enzyme Rnf complex in the Wood-Ljungdahl pathway, overview. Acetogens use the WoodLjungdahl pathway for reduction of carbon dioxide to acetate. This pathway not only allows reoxidation of reducing equivalents during heterotrophic growth but also supports chemolithoautotrophic growth on H2 +CO2. In addition to CO2, acetogens can use alternative electron acceptors, such as nitrate or caffeate. Caffeate respiration in the model acetogen Acetobacterium woodii is coupled to energy conservation via a chemiosmotic mechanism, with Na+ as coupling ion. Coupling of the Wood-Ljungdahl pathway to primary and electrogenic translocation of Na+ across the cytoplasmic membrane in Acetobacterium woodii) [Acetobacterium woodii]; the Rnf complex of Methanosarcina acetivorans is suggested to reduce methanophenazine, which requires a different module compared to an enzyme that reduces NAD+. That may be the reason why this Rnf complex has a cytochrome c in addition [Methanosarcina acetivorans]; physiological function (in cells grown on acetate the rnf complex mediates oxidation of reduced ferredoxin (generated during acetyl-CoA oxidation) with reduction of methanophenanzine that then reduces the heterodisulfide) [Methanosarcina acetivorans]; physiological function (RnfE might represent the coupling site for sodium ion translocation, the Rnf complex is involved in ferredoxin reduction in the bacterium) [Rhodobacter capsulatus]; physiological function (the enzyme couples oxidation of reduced ferredoxin (generated by hydrogenase) with the reduction of NAD+. The Na+-translocating enzyme catalyzes electron transfer from ferredoxin to NAD+ coupled to electrogenic ion transport across the membrane. The enzyme is also involved in the electron-transfer pathway in caffeate respiration) [Acetobacterium woodii]; physiological function (the physiological function is the reoxidation of reduced ferredoxin derived from pyruvate oxidation coupled to NAD+ reduction and Na+ export. The NADH generated is used as reductant in butyrate fermentation. Na+ is translocated through subunit RnfE) [Clostridium tetani]; physiological function (the Rnf complex is involved in ferredoxin reduction in the synthrophic bacterium. When growing on benzoate or fatty acids, this organism has to synthesize pyruvate from acetyl-CoA and CO2. The ferredoxin required might be generated via reversed electron flow from NADH driven by the transmembrane electrochemical ion (H+,Na+) gradient) [Syntrophus aciditrophicus]
Localisation: membrane (membrane-bound enzyme) [Acetobacterium woodii]; membrane (tightly bound membrane-bound enzyme) [Rhodobacter capsulatus]; soluble (RnfH might be a soluble protein) [Rhodobacter capsulatus]
Subunits: hexamer (the Rnf complex has six subunits, NfoABCDEG (Nfo is homologous to Rnf and stands for NADH:ferredoxinoxidoreductase)) [Clostridium tetanomorphum]; hexamer (the Rnf complex has six subunits, RnfABCDEG) [Azotobacter vinelandii, Syntrophus aciditrophicus]; hexamer (the Rnf complex has six subunits, RnfCDGEAB) [Clostridium tetani, Methanosarcina acetivorans]
Cloning: gene cluter rnfCDGEAB [Clostridium tetani]; gene rnfC, encoded in the rnfABCDEF cluster [Rhodobacter capsulatus]
Purification: Rnf complex with 6 components [Azotobacter vinelandii, Clostridium tetanomorphum, Clostridium tetani, Syntrophus aciditrophicus, Methanosarcina acetivorans]
Names used: Na+-translocating ferredoxin:NAD+-oxidoreductase [Rhodobacter capsulatus, Azotobacter vinelandii, Clostridium tetanomorphum, Clostridium tetani, Syntrophus aciditrophicus, Methanosarcina acetivorans, Acetobacterium woodii]; NADH:ferredoxin-oxidoreductase [Clostridium tetanomorphum]; Nfo [Clostridium tetanomorphum]; Rnf [Acetobacterium woodii]; Rnf complex [Rhodobacter capsulatus, Clostridium tetanomorphum, Clostridium tetani, Syntrophus aciditrophicus, Methanosarcina acetivorans, Acetobacterium woodii]; Rnf1 complex [Azotobacter vinelandii]; Rnf2 complex [Azotobacter vinelandii]

Backiel, J.; Juárez, O.; Zagorevski, D.; Wang, Z.; Nilges, M.; Barquera, B. Covalent binding of flavins to RnfG and RnfD in the Rnf complex from Vibrio cholerae (2008), Biochemistry, 47, 11273-11284.
Organisms: Vibrio cholerae serotype O1, Vibrio cholerae serotype O1 O395N-1
Natural substrates and products: 2 reduced ferredoxin [iron-sulfur] cluster + NAD+ + H+ + Na+[side 1] -> 2 oxidized ferredoxin [iron-sulfur] cluster + NADH + Na+[side 2] [Vibrio cholerae serotype O1, Vibrio cholerae serotype O1 O395N-1]
Substrates and products: 2 reduced ferredoxin [iron-sulfur] cluster + NAD+ + H+ + Na+[side 1] -> 2 oxidized ferredoxin [iron-sulfur] cluster + NADH + Na+[side 2] (Rnf's electron donation from NADH corresponds to inward flow of Na+) [Vibrio cholerae serotype O1, Vibrio cholerae serotype O1 O395N-1]; the recombinant isolated RnfG produces a neutral semiquinone intermediate. The semiquinone species disappeared upon full reduction and is not observed in the denatured protein [Vibrio cholerae serotype O1, Vibrio cholerae serotype O1 O395N-1]
Cofactors: Ferredoxin [Vibrio cholerae serotype O1]; flavin (flavin covalently bound Thr187 in subunit RnfD. In RnfD, the flavin is bound, not to the SGAT sequence but to the final residues of a TMAT sequence, another variant of the flavin binding motif) [Vibrio cholerae serotype O1]; FMN (covalently bound to Thr175 in subunit RnfG, the final threonine of the S(T)GAT sequence) [Vibrio cholerae serotype O1]; subunits RnfD and RnfG both contain the same motif, suggesting that they bind flavins in a similar way, mass spectroscopic analysis, overview. The flavins in RnfG and RnfD are localized in the periplasmic space [Vibrio cholerae serotype O1]; NAD+ (Rnf's electron donation from NADH corresponds to inward flow of Na+. Subunit RnfC has an NADH binding motif) [Vibrio cholerae serotype O1]
Metals and ions: Fe2+ (subunits RnfB and RnfC each contain the sequence motif for an iron-sulfur center) [Vibrio cholerae serotype O1]
Function: physiological function (enzymes of the Rnf family are bacterial redox-driven ion pumps, coupling an oxidoreduction process to the translocation of Na+ across the cell membrane) [Vibrio cholerae serotype O1]
Localisation: the flavins in RnfG and RnfD are localized in the periplasmic space [Vibrio cholerae serotype O1]
Variants: T175L (site-directed mutagenesis of subunit RnfG, the mutation affects FMN cofactor binding) [Vibrio cholerae serotype O1]; T187V (site-directed mutagenesis of subunit RnfD, the mutation affects flavin cofactor binding) [Vibrio cholerae serotype O1]; T278L (site-directed mutagenesis of subunit RnfD, the mutation does not affect flavin cofactor binding) [Vibrio cholerae serotype O1]
Subunits: hexamer (six subunits, RnfA, RnfB, RnfC, RnfD, RnfG, and RnfE, that include several conserved sequence motifs indicating the binding of redox cofactors: RnfC has an NADH binding motif, RnfB and RnfC each contain the sequence motif for an iron-sulfur center) [Vibrio cholerae serotype O1]; monomer (1 * 26000, recombinant isolated subunit RnfG, SDS-PAGE, 1 * 39000, recombinant isolated subunit RnfD, SDS-PAGE) [Vibrio cholerae serotype O1]
Molecular weight: 26000 Da (1 * 26000, recombinant isolated subunit RnfG, SDS-PAGE, 1 * 39000, recombinant isolated subunit RnfD, SDS-PAGE) [Vibrio cholerae serotype O1]; 39000 Da (1 * 26000, recombinant isolated subunit RnfG, SDS-PAGE, 1 * 39000, recombinant isolated subunit RnfD, SDS-PAGE) [Vibrio cholerae serotype O1]
Cloning: genes rnfD and rnfG, cloning of Rnf complex subunits and recombinant individual expression of wild-type and mutant His-tagged RnfD and RnfG in Vibrio cholerae cells producing protein fluorescence under UV illumination, recombinant subunit protein topology analysis, overview [Vibrio cholerae serotype O1]
Purification: recombinant wild-type and mutant His-tagged RnfD and RnfG fom Vibrio cholerae cells by nickel affinity chromatography and gel filtration [Vibrio cholerae serotype O1]
Names used: Rnf complex [Vibrio cholerae serotype O1]

Schmidt, S.; Biegel, E.; Mueller, V. The ins and outs of Na+ bioenergetics in Acetobacterium woodii (2009), Biochim. Biophys. Acta, 1787, 691-696.
Organisms: Acetobacterium woodii
Natural substrates and products: 2 reduced ferredoxin [iron-sulfur] cluster + NAD+ + H+ + Na+[side 1] -> 2 oxidized ferredoxin [iron-sulfur] cluster + NADH + Na+[side 2]
Cofactors: Ferredoxin; NAD+
Metals and ions: Fe2+ ([iron-sulfur] cluster)
Function: metabolism (possible involvement of the Rnf complex in the electron flow in the Wood-Ljungdahl pathway); the ATP synthase of Acetobacterium woodii is a Na+ F1FO ATP synthase, structure analysis, overview; physiological function (the Rnf complex may have a central role in the bioenergetics of Acetobacterium woodii. Oxidation of pyruvate (glycolysis) or H2 (chemolithoautotrophic growth) yields reduced ferredoxin. Electrons are wired to NAD+ by Rnf thereby generating a Na+-potential. Depending on the availability of electron acceptors, either CO2 or caffeate is reduced, overview)
Localisation: membrane
Names used: Na+-translocating ferredoxin:NAD+-oxidoreductase; Rnf; Rnf complex

Schlegel, K.; Welte, C.; Deppenmeier, U.; Mueller, V. Electron transport during aceticlastic methanogenesis by Methanosarcina acetivorans involves a sodium-translocating Rnf complex (2012), FEBS J., 279, 4444-4452.
Organisms: Methanosarcina acetivorans
Natural substrates and products: 2 reduced ferredoxin [iron-sulfur] cluster + NAD+ + H+ + Na+[side 1] -> 2 oxidized ferredoxin [iron-sulfur] cluster + NADH + Na+[side 2]
Substrates and products: 2 reduced ferredoxin [iron-sulfur] cluster + NAD+ + H+ + Na+[side 1] -> 2 oxidized ferredoxin [iron-sulfur] cluster + NADH + Na+[side 2] (Na+ transport is directly linked to ferredoxin:NAD+ oxidoreductase activity and is electrogenic); inside-out membrane vesicles of catalyze Na+ transport coupled to an electron transport catalyzed by theferredoxin:heterodisulfide oxidoreductase activity
Cofactors: Ferredoxin; NAD+
Metals and ions: K+ (KCl itself has no effect on Na+ transport, in combination with valinomycin Na+ transport is stimulated slightly)
Activators (+): valinomycin (in combination with K+, Na+ transport is stimulated slightly)
Function: metabolism (methanogenesis from acetate by Methanosarcina acetivorans involves an anaerobic electron transport chain with ferredoxin as electron donor and heterodisulfide as electron acceptor. Proposed model of the aceticlastic pathway of methanogenesis in Methanosarcina acetivorans, overview); physiological function (the Rnf complex is a multi-subunit membrane-bound electron transport protein complex that is assumed to couple ferredoxin-dependent NAD+ reduction in bacteria with the translocation of ions across the cytoplasmic membrane. The electron transport during aceticlastic methanogenesis by Methanosarcina acetivorans involves a sodium-translocating Rnf complex, overview)
Localisation: membrane
pH optimum: 7 (assay at)
Names used: ferredoxin:heterodisulfide oxidoreductase; Fno; Rnf complex; sodium motive ferredoxin:NAD+ oxidoreductase

Chowdhury, N.P.; Klomann, K.; Seubert, A.; Buckel, W. Reduction of flavodoxin by electron bifurcation and sodium ion-dependent reoxidation by NAD+ catalyzed by ferredoxin-NAD+ reductase (Rnf) (2016), J. Biol. Chem., 291, 11993-12002 .
Organisms: Acidaminococcus fermentans, Acidaminococcus fermentans VR4, Acidaminococcus fermentans DSM 20731
Natural substrates and products: reduced ferredoxin [iron-sulfur] cluster + NAD+ + H+ + Na+/[side 1] => oxidized ferredoxin [iron-sulfur] cluster + NADH + Na+/[side 2] [Acidaminococcus fermentans, Acidaminococcus fermentans VR4, Acidaminococcus fermentans DSM 20731]
Substrates and products: reduced flavodoxin [iron-sulfur] cluster + NAD+ + H+ + Na+/[side 1] => oxidized flavodoxin [iron-sulfur] cluster + NADH + Na+/[side 2] [Acidaminococcus fermentans, Acidaminococcus fermentans VR4, Acidaminococcus fermentans DSM 20731]
Cofactors: FMN [Acidaminococcus fermentans]; NAD+ [Acidaminococcus fermentans]; [4Fe-4S]-center [Acidaminococcus fermentans]
Metals and ions: Na+ (required for activity) [Acidaminococcus fermentans]
KM: 0.00026 mM for reduced ferredoxin [iron-sulfur] cluster (at pH 6.8, temperature not specified in the publication) [Acidaminococcus fermentans]; 0.00042 mM for reduced flavodoxin [iron-sulfur] cluster (at pH 6.8, temperature not specified in the publication) [Acidaminococcus fermentans]
Localisation: membrane [Acidaminococcus fermentans]
Cloning: expressed in Escherichia coli BL21(DE3) cells [Acidaminococcus fermentans]
Names used: Rnf complex [Acidaminococcus fermentans]; rnfABCDEG [Acidaminococcus fermentans]

Westphal, L.; Wiechmann, A.; Baker, J.; Minton, N.; Mueller, V. The Rnf complex is an energy-coupled transhydrogenase essential to reversibly link cellular NADH and ferredoxin pools in the acetogen Acetobacterium woodii (2018), J. Bacteriol., 200, e00357 .
Organisms: Acetobacterium woodii, Acetobacterium woodii DSM 1030
Protein: rnfA (H6LC28), rnfB (H6LC27), rnfC (H6LC32), rnfD (H6LC31), rnfE (H6LC29), rnfG (H6LC30) (H6LC28 i.e. RnfA, H6LC27 i.e. RnfB, i.e. RnfC, H6LC31 i.e. RnfD, H6LC29 i.e. RnfE, H6LC30 i.e. RnfG) [Acetobacterium woodii, Acetobacterium woodii DSM 1030]
Function: physiological function (endergonic reduction of ferredoxin with NADH is driven by reverse electron transport catalyzed by the Rnf complex. Deletion of subunits RnfABCDEG results in a mutant that does not grow on H2 plus CO2, nor does it produce acetate or ATP from H2 plus CO2, and ferredoxin:NADx02 oxidoreductase activity and Na+ translocation are also completely lost. The mutant also does not grow on low-energy substrates, such as ethanol or lactate) [Acetobacterium woodii]